Organism: Escherichia coli K-12
EC: 2.7.1.170

## Function
Involved in ATP binding. Catalyzes the specific phosphorylation of 1,6-anhydro-N- acetylmuramic acid (anhMurNAc) with the simultaneous cleavage of the 1,6-anhydro ring, generating MurNAc-6-P. Is required for the utilization of anhMurNAc either imported from the medium or derived from its own cell wall murein, and thus plays a role in cell wall recycling.

## Reactions catalysed
Adenosine triphosphate + Water + 1,6-Anhydro-N-acetylmuramate <=> Adenosine diphosphate + MurNAc-6-P
1,6-anhydro-N-acetyl-β-muramate + Adenosine triphosphate + Water => N-Acetylmuramate 6-phosphate + Adenosine diphosphate + Hydrogen Ion

Enzyme or complex: Anhydro-N-acetylmuramic acid kinase (anmK, UniProt P77570)